Organism: Shewanella piezotolerans (strain WP3 / JCM 13877)

Member: Anhydro-N-acetylmuramic acid kinase, gene anmK (swp_3839), UniProt B8CQQ1, EC 2.7.1.170
  1,6-anhydro-N-acetyl-beta-muramate + ATP + H2O = N-acetyl-D-muramate 6-phosphate + ADP + H(+) [RHEA:24952]
  Evidence for the pathway: by sequence model

Pathway: peptidoglycan recycling (cell wall biogenesis) in Shewanella piezotolerans (strain WP3 / JCM 13877).
